Insulin-induced IFN resistance
Hepatitis C comorbidities affecting the course and response to therapy. Abdel-Rahman El-Zayadi. World J Gastroenterol. 2009 Oct 28;15(40):4993-4999. PMC2768876, Figure 4

Insulin-induced IFN resistance. Interaction between insulin and the PEG-interferon α-signaling pathway. PI3K activated by insulin seems to be responsible for the block of STAT1 translocation that avoids the antiviral effect of interferon. Dotted lines represent inhibition, continuous lines represent activation. IRS-2: Insulin substrate-2; 2',5'-OAS: 2',5'-oligoadenylate synthetase; PKR: Protein kinase.

Possible Homo sapiens genes, matched automatically to the figure's text: AKT3, AKT2, AKT1, STAT5B, SLC2A4, EIF2AK2, STAT3, STAT1, STAT5A, STAT2, STAT6, STAT4, IRS2, JAK2, MX1
